EC 2.1.1.177: 23S rRNA (pseudouridine1915-N3)-methyltransferase (BRENDA)
Reaction: S-adenosyl-L-methionine + pseudouridine1915 in 23S rRNA = S-adenosyl-L-homocysteine + N3-methylpseudouridine1915 in 23S rRNA
Class: Transferases > Transferring one-carbon groups > Methyltransferases
Synonyms: m3Psi methyltransferase, pseudouridine methyltransferase, Psi1915-specific methyltransferase, RlmH, rRNA large subunit methyltransferase H, YbeA

Protein:
- rlmH (P0A8I8); Escherichia coli [Mallam 2007, Ero 2008, Purta 2008]

Reaction and mechanism:
- S-adenosyl-L-methionine + pseudouridine1915 in 23S rRNA = S-adenosyl-L-homocysteine + N3-methylpseudouridine1915 in 23S rRNA (mechanism: the enzyme docks into the ribosomal A site without encroaching into the P site. YbeA makes extensive interface contacts with both the 30S and 50S subunits to align its active site cofactor adjacent to nucleotide C1915); Escherichia coli [Purta 2008]

Natural substrates and products:
- S-adenosyl-L-methionine + pseudouridine1915 in 23S rRNA -> S-adenosyl-L-homocysteine + N3-methylpseudouridine1915 in 23S rRNA; Escherichia coli [Purta 2008]
- S-adenosyl-L-methionine + pseudouridine1915 in 23S rRNA -> S-adenosyl-L-homocysteine + N3-methylpseudouridine1915 in 23S rRNA (YbeA is acting at the final stage during ribosome assembly, probably during translation initiation); Escherichia coli [Ero 2008]

Substrates and products:
- S-adenosyl-L-methionine + pseudouridine1915 in 23S rRNA -> S-adenosyl-L-homocysteine + N3-methylpseudouridine1915 in 23S rRNA (pseudouridine is the preferred substrate, inability of YbeA to methylate uridine at position 1915. The enzyme requires the intact ribosome and the presence of pseudouridine at position 1915 in 23S rRNA for activity); Escherichia coli [Ero 2008]

Function:
- malfunction (inactivation of the ybeA gene leads to loss of methylation at nucleotide C1915, loss of ybeA function in Escherichia coli causes a slight slowing of the growth rate); Escherichia coli [Purta 2008]
- malfunction (the Escherichia coli ybeA gene deletion strain lacks the N3-methylation at position 1915 of 23S rRNA); Escherichia coli [Ero 2008]
- physiological function (methylation by YbeA possibly functions as a stamp of approval signifying that the 50S subunit has engaged in translational initiation); Escherichia coli [Purta 2008]

Subunits:
- homodimer; Escherichia coli [Purta 2008]
- homodimer (belongs to the alpha/beta-knot superfamily of proteins that are dimeric in solution. The enzyme folds via an intermediate state populated under equilibrium conditions that is monomeric and considerably structured. The unfolding/refolding kinetics of YbeA involves two phases attributed to the formation of a monomeric intermediate state and a dimerisation step); Escherichia coli [Mallam 2007]

Molecular weight:
- 36800 Da (gel filtration); Escherichia coli [Mallam 2007]

pH optimum:
- 8 (assay at); Escherichia coli [Ero 2008]

Temperature optimum:
- 37 °C (assay at); Escherichia coli [Ero 2008]

Purification:
- recombinant N-terminal His6-tagged YbeA; Escherichia coli [Ero 2008]

Names used:
- m3Psi methyltransferase; Escherichia coli [Ero 2008, Purta 2008]
- pseudouridine methyltransferase; Escherichia coli [Ero 2008]
- Psi1915-specific methyltransferase; Escherichia coli [Ero 2008]
- RlmH; Escherichia coli [Ero 2008, Purta 2008]
- rRNA large subunit methyltransferase H; Escherichia coli [Purta 2008]
- YbeA; Escherichia coli [Mallam 2007, Ero 2008, Purta 2008]

References:
[Mallam 2007] Mallam, A.L.; Jackson, S.E. A comparison of the folding of two knotted proteins: YbeA and YibK (2007), J. Mol. Biol., 366, 650-665.
[Ero 2008] Ero, R.; Peil, L.; Liiv, A.; Remme, J. Identification of pseudouridine methyltransferase in Escherichia coli (2008), RNA, 14, 2223-2233.
[Purta 2008] Purta, E.; Kaminska, K.H.; Kasprzak, J.M.; Bujnicki, J.M.; Douthwaite, S. YbeA is the m3Psi methyltransferase RlmH that targets nucleotide 1915 in 23S rRNA (2008), RNA, 14, 2234-2244.